UPK3BP1 (Homo sapiens): relations recorded in Comparative Toxicogenomics Database

UPK3BP1 is affected by ethylparaben [PMID 37690743].